Transcription factor: Chd8 (chromodomain helicase DNA binding protein 8)
Species: Mus musculus
Database: TRRUST v2
Content: regulatory links found by sentence-based text mining and checked by hand

Repressed targets (2):
- Stat3 (signal transducer and activator of transcription 3): PMID 16452319
- Tcf4 (transcription factor 4): PMID 16452319

Targets, direction not stated (2):
- Brca1 (breast cancer 1, early onset): PMID 16949368
- Myc (Myc proto-oncogene, bHLH transcription factor): PMID 16949368
